prex1 (ZFIN:ZDB-GENE-030131-1428)
Organism: Danio rerio
Type: Gene Ontology causal activity model

Annotated activities:
- prex1 acts causally upstream of or within nodal signaling pathway [PMID 22945937]